Curated chemical-gene interactions, Comparative Toxicogenomics Database
Organism: Rattus norvegicus

The compound results in increased expression of mRNA:
- Pcna, Scarb1, Srd5a1 (PMID 33075588)
- Slc5a5 (PMID 16257484)

The compound results in decreased expression of mRNA:
- Cyp11a1, Hsd3b1, Insl3 (PMID 33075588)

The compound results in increased phosphorylation of protein:
- Akt1, Akt2 (PMID 33075588)

The compound binds to protein:
- Ar (PMID 14565775)

The compound results in decreased expression of protein:
- Cyp11a1 (PMID 33075588)

Interactions in context:
- the compound results in increased expression of and results in increased phosphorylation of GSK3B protein (PMID 33075588)
- the compound results in increased expression of and results in increased phosphorylation of MAPK1 protein (PMID 33075588)
- the compound results in increased expression of and results in increased phosphorylation of MAPK3 protein (PMID 33075588)

Effects on cell and tissue processes:
- the compound results in decreased Leydig cell differentiation, in Testis, Leydig Cells, Cells, Cultured (PMID 33075588)
- the compound results in decreased Leydig cell proliferation, in Testis, Leydig Cells, Cells, Cultured (PMID 33075588)
- the compound results in decreased Leydig cell proliferation, in Testis, Leydig Cells (PMID 33075588)
- the compound results in increased negative regulation of androgen biosynthetic process, in Testis, Leydig Cells, Cells, Cultured (PMID 33075588)
- the compound results in increased negative regulation of testosterone secretion, in Blood, Serum (PMID 33075588)

Compound: di-n-octyl phthalate (MeSH C010715)
